TRIM6: innate immunity interactions
Curated in InnateDB. Organism: Homo sapiens.

TRIM6 physically associates with IKBKE (physical association). coimmunoprecipitation, dendritic cell, peripheral blood mononuclear cell, PMID 24882218
TRIM6 physically associates with IKBKE (physical association). coimmunoprecipitation, epithelial cell, embryonic kidney cell line, PMID 24882218
TRIM6 physically associates with IKBKE (physical association). pull down, epithelial cell, embryonic kidney cell line, PMID 24882218